Organism: Aromatoleum aromaticum (strain DSM 19018 / LMG 30748 / EbN1) (Azoarcus sp. (strain EbN1))

Member: Bifunctional protein FolD, gene folD (AZOSEA00670), UniProt Q5P922, EC 1.5.1.5, 3.5.4.9
  (6R)-5,10-methylene-5,6,7,8-tetrahydrofolate + NADP(+) = (6R)-5,10-methenyltetrahydrofolate + NADPH [RHEA:22812]
  (6R)-5,10-methenyltetrahydrofolate + H2O = (6R)-10-formyltetrahydrofolate + H(+) [RHEA:23700]
  Function: Catalyzes the oxidation of 5,10-methylenetetrahydrofolate to 5,10-methenyltetrahydrofolate and then the hydrolysis of 5,10-methenyltetrahydrofolate to 10-formyltetrahydrofolate.
  Evidence for the pathway: by sequence model
Member: Serine hydroxymethyltransferase, gene glyA (AZOSEA05480), UniProt Q5P7P1, EC 2.1.2.1
  (6R)-5,10-methylene-5,6,7,8-tetrahydrofolate + glycine + H2O = (6S)-5,6,7,8-tetrahydrofolate + L-serine [RHEA:15481]
  Cofactors: pyridoxal 5'-phosphate
  Location: Cytoplasm
  Evidence for the pathway: by sequence model

Pathway: tetrahydrofolate interconversion (one-carbon metabolism) in Aromatoleum aromaticum (strain DSM 19018 / LMG 30748 / EbN1) (Azoarcus sp. (strain EbN1)).
